Equation: quercetin + S-adenosyl-L-methionine = 3',4',5,7-tetrahydroxy-3-methoxyflavone + S-adenosyl-L-homocysteine + H(+)
Participants:
- quercetin [quercetin-7-olate]: CHEBI:57694; formula C15H9O7, charge -1; SMILES O=c1c(O)c(-c2ccc(O)c(O)c2)oc2cc([O-])cc(O)c12
- S-adenosyl-L-methionine [S-adenosyl-L-methionine zwitterion]: CHEBI:59789; formula C15H23N6O5S, charge 1; SMILES C[S+](CC[C@H]([NH3+])C(=O)[O-])C[C@H]1O[C@@H](n2cnc3c(N)ncnc32)[C@H](O)[C@@H]1O
- 3',4',5,7-tetrahydroxy-3-methoxyflavone [3',4',5-trihydroxy-3-methoxyflavon-7-olate]: CHEBI:57928; formula C16H11O7, charge -1; SMILES COc1c(-c2ccc(O)c(O)c2)oc2cc([O-])cc(O)c2c1=O
- S-adenosyl-L-homocysteine [S-adenosyl-L-homocysteine zwitterion]: CHEBI:57856; formula C14H20N6O5S, charge 0; SMILES Nc1ncnc2c1ncn2[C@@H]1O[C@H](CSCC[C@H]([NH3+])C(=O)[O-])[C@@H](O)[C@H]1O
- H(+) [hydron]: CHEBI:15378; formula H, charge 1; SMILES [H+]
Reaction SMILES (left to right): O=C1C(O)=C(C2=CC(O)=C(O)C=C2)OC2=C1C(O)=CC([O-])=C2.C[S+](CC[C@H]([NH3+])C(=O)[O-])C[C@H]1O[C@@H](N2C=NC3=C2N=CN=C3N)[C@H](O)[C@@H]1O>>COC1=C(C2=CC(O)=C(O)C=C2)OC2=C(C1=O)/C(O)=C\C([O-])=C/2.NC1=NC=NC2=C1N=CN2[C@@H]1O[C@H](CSCC[C@H]([NH3+])C(=O)[O-])[C@@H](O)[C@H]1O.[H+]
Status: approved, chemically balanced.

Enzymes curated in Swiss-Prot (2 proteins, 2 organisms):
- Solanum habrochaites (Wild tomato) (Lycopersicon hirsutum): MOMT3 (M9Z1G5; physiological direction left-to-right; experimental; PMID:22711283)
- Solanum lycopersicum (Tomato) (Lycopersicon esculentum): MOMT3 (A0A3Q7HYF0; physiological direction left-to-right; experimental; PMID:22711283)

Literature: PMID:22711283, PMID:3994394, PMID:3994393, PMID:15084728

Enzyme classification: EC 2.1.1.76, quercetin 3-O-methyltransferase
Gene Ontology function: GO:0030755 quercetin 3-O-methyltransferase activity
Cross-references: MetaCyc QUERCETIN-3-O-METHYLTRANSFERASE-RXN; KEGG R02157
Rhea entry RHEA:17673.
